Prednimustine
Cricetulus griseus, Comparative Toxicogenomics Database, MeSH D011238

Effects on cell and tissue processes:
- Prednimustine results in increased cell death, in Lung, Fibroblasts, Cell Line (PMID 3948307)
